C1b-C6a:P1b+*-*+O6a:O1a-O6a
KEGG reaction class RC03544 (atom-type changes at the reaction centre, the different atoms and the matched atoms)

[Substrate-product pairs]
* Formate / Hydroxymethylphosphonate

[Reactions]
* Hydroxymethylphosphonate + Oxygen <=> Formate + Orthophosphate (R12451)

[Pathways]
* Phosphonate and phosphinate metabolism (rn00440)

[Orthologs]
* (hydroxymethyl)phosphonate/2-amino-1-hydroxyethylphosphonate dioxygenase [EC:1.13.11.89 1.13.11.78] (K05915)
